Similar to glyceraldehyde 3-phosphate dehydrogenase (UniProt Q862P5, BMDBP01097)

Organism: Bos taurus
Type: enzyme
General function: Carbohydrate transport and metabolism

Associated metabolites:
NADH